((2-n-butyl-6,7-dichloro-2-cyclopentyl-2,3-dihydro-1-oxo-1H-inden-5-yl)oxy)acetic acid
Mus musculus, Comparative Toxicogenomics Database, MeSH C095651

((2-n-butyl-6,7-dichloro-2-cyclopentyl-2,3-dihydro-1-oxo-1H-inden-5-yl)oxy)acetic acid results in decreased activity of protein:
- Slc12a7 (PMID 10913127)
